SP3: pathway-derived functional interactions
Reactome functional interaction network. Organism: Homo sapiens.

SP3 acts on [expression control] ABCA1, ABCA2, ACACA, AOX1, APOA1, BPI, BTK, CA9, CALCR, CCND1, CD14, CD83, CDKN1A, CDKN2B, CDKN2D, CHI3L1, CHRNB4, CNTN1, COL1A1, COL2A1, CTSB, CTSL, CXCL1, CYP11A1, CYP17A1, CYP1A1, CYP27A1, CYP3A7, DKC1, DNASE2, ESR1, ETF1, EXO1, F2, F2R, F3, GLP1R, GPD2, HMGA2, HOXB7, HSD17B1, IGFBP1, IGFBP3, IL12B, ITGAD, ITGAV, KLK3, KLKB1, KRT16, LCAT, LHB, LTC4S, MAP3K12, MAT2B, MET, MIPEP, MSH6, MUC2, MUC5AC, MYCN, NANOS3, NOL3, NPR2, OPRM1, PDGFB, PFKP, POU5F1, RNMT, SLC1A3, SLC9A3, TGFB1, TGFBR2, TGM4, TIMP2, TNC, TNF, TNNC1, TNPO1, USF1, UTRN.
SP3 is acted on by [activation, expression control, inhibition] MYC.
SP3 is acted on by [activation, same complex] SP1.
SP3 is acted on by [activation] RB1.
SP3 is acted on by [catalysis] PIAS1.
SP3 is acted on by [expression control] E2F6.
SP3 is functionally linked, without direction, to [same complex, same reaction] HDAC2.
SP3 is functionally linked, without direction, to [same complex] SMAD3, SMAD4.
SP3 is functionally linked, without direction, to [shared input] SUMO1, SUMO2, UBE2I.